benzene degradation IV (anaerobic)

Organisms with evidence: not recorded in this copy
Source: MetaCyc

Reaction steps:
1. benzene + H2O + an oxidized unknown electron carrier => phenol + a reduced unknown electron carrier (RXN-23213)
   enzyme: benzene hydroxylase, gene not recorded

Identifier: PWY-8375
Pathway class: Benzene Degradation
Expected taxonomic range: Bacteria
